MNXR201805: reaction in the MetaNetX namespace

Reaction: G[3'-5']pA[3'-5']pAp[3'] + H(+) = 3',3',3'-cAAG + H2O
Mass and charge balanced.
Compounds:
- G[3'-5']pA[3'-5']pAp[3'] (MNXM1377792; chebi:192532), C30H34N15O20P3, charge -4, SMILES NC1=NC2=C(N=CN2[C@@H]2O[C@H](CO)[C@@H](OP(=O)([O-])OC[C@H]3O[C@@H](N4C=NC5=C4N=CN=C5N)[C@H](O)[C@@H]3OP(=O)([O-])OC[C@H]3O[C@@H](N4C=NC5=C4N=CN=C5N)[C@H](O)[C@@H]3OP(=O)([O-])[O-])[C@H]2O)C(=O)N1
- H(+) (MNXM1; mnx:PROTON), H, charge 1, SMILES [H+]
- 3',3',3'-cAAG (MNXM747362; chebi:143810), C30H33N15O19P3, charge -3, SMILES NC1=NC2=C(N=CN2[C@@H]2O[C@@H]3COP(=O)([O-])O[C@H]4[C@@H](O)[C@H](N5C=NC6=C5N=CN=C6N)O[C@@H]4COP(=O)([O-])O[C@H]4[C@@H](O)[C@H](N5C=NC6=C5N=CN=C6N)O[C@@H]4COP(=O)([O-])O[C@H]3[C@H]2O)C(=O)N1
- H2O (WATER; mnx:WATER), H2O, charge 0, SMILES [H]O[H]

The same reaction in each source database:
- Rhea 72863: 3',3',3'-cAAG + H2O = G[3'-5']pA[3'-5']pAp[3'] + H(+)
